Neutrophil-myeloid progenitor
Organism: Homo sapiens
Source: CellTypist, cell subtype

Members (9):
FMO2, KCNE5, LYZ, MPO, MS4A3, SERPINB1, TRAV24, TRBV10-1, TRBV11-1